# UPF0092 membrane protein YajC (yajC, b0407, UniProt P0ADZ7)

Organism: Escherichia coli K-12 MG1655
General function: integral component of plasma membrane

## Gene Ontology
Function: cell envelope Sec protein transport complex; integral component of plasma membrane